EC 3.2.1.1: alpha-amylase (BRENDA) (part 39 of 48)

pH stability (continued):
- 4.5 (more than 80% of the maximum activity remains at pH 4.5 and 95°C); Thermococcus sp. [Wang 2008]
- 4.5 (the mutant L134R/S320A shows a stronger activity in acidic conditions, In contrast, the wild-type is sensitive to acidic pH. The double mutant is more effective in increasing enzyme stability against acidic pH than L134R and S320A); Bacillus licheniformis [Liu 2008b]
- 4.5-10 (purified recombinant enzyme, 30 min, over 80% activity remaining); Thermomyces dupontii [Wang 2019]
- 4.5-11 (purified enzyme, stable at); Bacillus sp. YX-1 [Homaei 2016]
- 4.5-11 (stable); Bacillus sp. (in: Bacteria) [Liu 2007]
- 4.5-7.2 (purified enzyme, 4°C, 24 h, stable at); Aspergillus oryzae [Bhanja Dey 2015]
- 4.5-8 (enzymes from strain SB, N, P, and T are stable); Bacillus amyloliquefaciens [Welker 1967]
- 4.6 (at 3 M NaCl, half-life: 138 h); Haloferax mediterranei [Perez-Pomares 2003]
- 4.6-10.4 (20% loss of activity after 24 h at 4°C); Vigna angularis [Mar 2003]
- 4.8-8 (over 90% of the secondary and tertiary structural elements are retained, indicating unfolding of the enzyme under both acidic and basic pH conditions. The enzyme retains its native conformation. The enzyme is found to be unfolded with loss of both structure and activity at pH below 3.0 and above 10.0); Sorghum bicolor [Sai Kumar 2009]
- 5 (24 h, about 10% loss of activity); Hyphopichia burtonii [Takeuchi 2006]
- 5 (30 min, whole cells, 40% amylase activity is remaining); Bacillus cereus [Awasthi 2018]
- 5 (30 min, whole cells, 55% amylase activity is remaining); Brevibacillus sp. [Awasthi 2018]
- 5 (30 min, whole cells, 80% amylase activity is remaining); Brevibacillus borstelensis [Awasthi 2018]
- 5 (30 min, whole cells, 90% amylase activity is remaining); Bacillus licheniformis [Awasthi 2018]
- 5 (30°C, 18 h, 25% loss of activity); Bacillus licheniformis [Krishnan 1983]
- 5 (50°C, 1 h, about 40% loss of activity); Fusicoccum sp. [Champreda 2007]
- 5 (90°C, 1 h, complete inactivation, alpha-amylase PA); Bacillus licheniformis [Lee 2006b]
- 5 (AmyB and the variant DELTAAmyB, lacking the N-domain depend only weakly on pH. At pH 5.0 both proteins are destabilized); Halothermothrix orenii [Tan 2008]
- 5 (at 3 M NaCl, half-life: 15000 h); Haloferax mediterranei [Perez-Pomares 2003]
- 5 (purified recombinant His-tagged enzyme, 30% activity remaining); Paenibacillus sp. SSG-1 [Xu 2018]
- 5-10 (19% and 36% of maximum activity at pH 4.5 and 9.5, respectively); Geobacillus sp. [Dheeran 2010]
- 5-10 (30°C, 3 h, stable); Niallia circulans [Takasaki 1982]
- 5-10 (4°C, 24 h, stable); Nocardiopsis sp. [Zhang 2008]
- 5-10 (Amy I, 24 h at 4°C, pH 5, ca. 22% residual activity, pH 10: ca. 10% residual activity, maximal stability between pH 7 and 9); Eisenia fetida [Ueda 2008]
- 5-10 (isozyme RBLA, stable for 24 h at 4°C); Bacillus subtilis [Mitsuiki 2005]
- 5-10 (purified enzyme, stable at); Pseudomonas sp. K6-28-040, Anoxybacillus beppuensis [Homaei 2016]
- 5-10.5 (stable); Aspergillus oryzae [Takagi 1971]
- 5-11 (the relative activities at pH5.0 and 9.0 are about 84% and 63%, respectively, of that measured at optimum pH 6.5, the activity decreases rapidly to 11% at pH 10.0); Bacillus mojavensis [Hmidet 2010]
- 5-6 (stable); Penicillium chrysogenum [Balkan 2005]
- 5-6 (stable at 100°C for 1 h); Thermococcus sp. [Wang 2008]
- 5-7 (purified native enzyme, 90% initial activity is retained after 48 h); Geobacillus sp. K1C [Sudan 2018]
- 5-7 (stable at 80°C and 90°C for 1 h); Thermococcus sp. [Wang 2008]
- 5-8 (12 h, isozymes AI-1 and AI-2, and AII, most stable at pH 7.0, about 50% of maximal activity at pH 3.5-4.5 and at pH 8.0-8.5, dependent on the isozyme, overview); Meretrix lusoria [Tsao 2004]
- 5-8 (16 h, purified recombinant His-tagged enzyme, 90% stable); Lipomyces starkeyi [Kang 2004]
- 5-8 (stable for 1 h); Bacillus amyloliquefaciens [Demirkan 2005]
- 5-9 (4°C, 24 h, enzyme retains more than 50% activity); Corallococcus sp. EGB [Zhou 2018]
- 5-9 (Amy II, 24 h at 4°C, pH 5, ca. 42% residual activity, pH 9: ca. 75% residual activity, maximal stability between pH 7 and 9); Eisenia fetida [Ueda 2008]
- 5-9 (purified enzyme, stable, 24 h at 4°C); Bacillus subtilis [Najafi 2005b]
- 5-9 (purified native enzyme, 100% activity remaining when pre-incubated at pH 6.0 and pH 7.0 for 24 h); Streptomyces fragilis [Nithya 2017]
- 5-9 (stable at); Bacillus subtilis [Homaei 2016]
- 5-9.5; Bacillus amyloliquefaciens [Liu 2010b]
- 5.5 (90°C, 1 h, 50% loss of activity, alpha-amylase PA); Bacillus licheniformis [Lee 2006b]
- 5.5 (purified enzyme, 20% activity remaining after 200 min); Bacillus amyloliquefaciens [Du 2018]
- 5.5-10 (stable); Bacillus licheniformis [Bajpai 1989]
- 5.5-7 (70°C, 1 h, stable pH-range for wild-type enzyme); Bacillus subtilis [Liu 2008a]
- 5.5-7.5 (37°C, 1 h, stable); Clostridium butyricum [Tanaka 1987]
- 5.5-7.5 (purified recombinant His-tagged enzyme, 80% activity remaining); Paenibacillus sp. SSG-1 [Xu 2018]
- 5.5-8.5 (stable); Streptomyces megasporus [Dey 1999]
- 5.5-9 (isozymes RBSA-1 and BSA-2, stable for 24 h at 4°C); Bacillus subtilis [Mitsuiki 2005]
- 5.5-9 (purified enzyme, stable at); Bacillus sp. WN 11 [Homaei 2016]
- 5.7-9.2 (stable); Haloarcula japonica [Onodera 2013]
- 5.8-7.5 (25°C, 0.067 M phosphate buffer, enzyme retains over 93% of its activity); Ruminobacter amylophilus [McWethy 1977]
- 5.9 (optimal stability of the enzyme from strain F); Bacillus amyloliquefaciens [Welker 1967]
- 6 (24 h, about 20% loss of activity); Hyphopichia burtonii [Takeuchi 2006]
- 6 (30°C, 18 h, 15% loss of activity); Bacillus licheniformis [Krishnan 1983]
- 6 (purified enzyme, 80% activity remaining after 200 min); Bacillus amyloliquefaciens [Du 2018]
- 6 (purified enzyme, completely stable for 16 h, loss of 50% activity after 21 h, inactivation after 24 h); Tepidimonas fonticaldi [Allala 2019]
- 6 (purified enzyme, stable at); Thermomonospora curvata [Homaei 2016]
- 6 (the free enzyme shows maximum stability at pH 6.0 with the residual activity at 68% after 12 h, while the immobilized enzyme at pH 7.0 retaining 80% of activity after 12 h. Overall, a 10% enhancement in the residual activities is evident for the immobilized alpha-amylase compared to the free enzyme); Laceyella sacchari [Shukla 2016]
- 6-10 (20°C, stable for at least 14 h); uncultured organism [Vester 2015]
- 6-10 (40°C, 30 min, 50 mM Tris-HCl buffer, stable); Bacillus sp. (in: Bacteria) [Igarashi 1998]
- 6-10 (55°C, 24 h, less than 20% loss of activity); Thermoactinomyces sp. [Obi 1984]
- 6-10 (purified enzyme, stable at); Zunongwangia profunda [Homaei 2016]
- 6-10 (purified recombinant enzyme, 4°C, 24 h, stable); Thermobifida fusca [Yang 2010a]
- 6-11; Geobacillus stearothermophilus [Kindle 1983]
- 6-11 (20% loss of activity after 30 min at 40°C); Bacillus sp. (in: Bacteria) [Hagihara 2001]
- 6-11 (25°C, 24 h, stable); Bacillus licheniformis [Kindle 1983]
- 6-11 (26°C, 30 min, stable); Geobacillus stearothermophilus [Ogasahara 1970]
- 6-11 (4°C, 24 h, stable, alpha-amylase I); Halalkalibacterium halodurans [Murakami 2007]
- 6-11 (hig activity is retained, activity remains after 24 h incubation at alkaline pH); Bacillus sp. (in: Bacteria) [Kubrak 2010]
- 6-11 (stable at); Bacillus sp. KSM-K38, Marinobacter sp. EMB8 [Homaei 2016]
- 6-12 (recombinant enzyme, stable at); Bacillus licheniformis [Roy 2015]
- 6-13 (stable at); Bacillus sp. GM8901 [Homaei 2016]
- 6-7 (30 min, whole cells, the amylase activity is completely stable); Bacillus cereus, Brevibacillus sp. [Awasthi 2018]
- 6-7 (purified enzyme, 25°C, 24 h, completely stable at); Aspergillus flavus [Karim 2018]
- 6-7.5 (4°C, 24 h, purified enzyme, stable); Vibrio sp. [Najafi 2005a]
- 6-8 (25°C, 30 min, stable); Haloarcula sp. [Fukushima 2005]
- 6-8 (25°C, 5 h, stable); Bacillus subtilis [Takasaki 1985]
- 6-8 (at 3 M NaCl, half-life: 100 d); Haloferax mediterranei [Perez-Pomares 2003]
- 6-9 (30 min, whole cells, the amylase activity is completely stable); Bacillus licheniformis, Brevibacillus borstelensis [Awasthi 2018]
- 6-9 (30°C, 3 h, stable); Niallia circulans [Takasaki 1983]
- 6-9 (4°C, 24 h, stable); Bacillus subtilis [Hayashida 1988]
- 6-9 (purified enzyme, 12 h, loss of 40% activity. The enzyme is relatively less stable at pH 6.0, pH 8.0 and pH 9.0 and is completely denatured at pH 4.0 and pH 5.0); Laceyella sacchari [Shukla 2015]
- 6-9.5 (purified recombinant His-tagged enzyme, 30 min, over 70% activity remaining); Anoxybacillus sp. GXS-BL [Liao 2019]
- 6.3-7.9 (stable); Limosilactobacillus fermentum [Sen 1986]
- 6.5 (purified enzyme, 90% activity remaining after 200 min); Bacillus amyloliquefaciens [Du 2018]
- 6.5 (purified enzyme, completely stable); Bacillus mojavensis [Hmidet 2010]
- 6.5-7.5 (purified enzyme, stable at); Vibrio sp., Rossellomorea aquimaris [Homaei 2016]
- 7 (1 h, optimum stability); Apis mellifera [Babacan 2007]
- 7 (24 h, about 50% loss of activity); Hyphopichia burtonii [Takeuchi 2006]
- 7 (60 min, stable); Thermomonospora vulgaris [Kindle 1983]
- 7 (AmyB and the variant DELTAAmyB, lacking the N-domain depend only weakly on pH. At pH 7.0 both proteins are equally stabilized); Halothermothrix orenii [Tan 2008]
- 7 (maximal stability for structure as well as activity at pH 7.0); Sorghum bicolor [Sai Kumar 2009]
- 7 (purified enzyme, 95% activity remaining after 200 min); Bacillus amyloliquefaciens [Du 2018]
- 7 (purified enzyme, completely stable for 12.5 h, loss of 50% activity after 18 h, inactivation after 21 h); Tepidimonas fonticaldi [Allala 2019]
- 7 (purified enzyme, stable at); Anoxybacillus flavithermus [Homaei 2016]
- 7 (stable above); Halorubrum xinjiangense [Moshfegh 2013]
- 7-10 (purified enzyme, stable at); Bacillus sp. TS-23 [Homaei 2016]
- 7-10 (stable); Bacillus licheniformis [Morgan 1981]
- 7-10 (stable at); Chromohalobacter sp. TVSP 101 [Homaei 2016]
- 7-11 (purified enzyme, stable at); Nocardiopsis sp. B2 [Homaei 2016]
- 7-11 (stable at); Streptomyces sp. D1 [Homaei 2016]
- 7-8 (10°C, 30 min, stable); Bacteria [Sugita 1997]
- 7-8 (50°C, 1 h, no loss of activity); Fusicoccum sp. [Champreda 2007]
- 7-9 (30°C, 18 h, stable); Bacillus licheniformis [Krishnan 1983]
- 7.5 (purified enzyme, 90% activity remaining after 200 min); Bacillus amyloliquefaciens [Du 2018]
- 7.5-8.5 (AmyB and the variant DELTAAmyB, lacking the N-domain depend only weakly on pH. At 7.5-8.5 they show almost identical Tm values); Halothermothrix orenii [Tan 2008]
- 8 (1 h, 10% loss of activity); Apis mellifera [Babacan 2007]
- 8 (24 h, about 80% loss of activity); Hyphopichia burtonii [Takeuchi 2006]
- 8 (37°C, 1 h, about 75% loss of activity); Clostridium butyricum [Tanaka 1987]
- 8 (55°C, 24 h, stable); Thermoactinomyces sp. [Obi 1984]
- 8 (56% remaining activity after 24 h at 25°C); Bacillus subtilis [Arabaci 2018]
- 8 (purified enzyme, 80% activity remaining after 200 min); Bacillus amyloliquefaciens [Du 2018]
- 8 (purified enzyme, completely stable for 9 h, loss of 50% activity after 15 h, inactivation after 18 h); Tepidimonas fonticaldi [Allala 2019]
- 8-12 (purified enzyme, stable at); Saccharopolyspora sp. A9 [Homaei 2016]
- 8.5 (1 h, 29% loss of activity); Apis mellifera [Babacan 2007]
- 8.5 (purified enzyme, 2 M NaCl, 55°C, 84% residual activity after 1 h); Haloterrigena turkmenica [Santorelli 2016]
- 8.5 (purified enzyme, 50% activity remaining after 200 min); Bacillus amyloliquefaciens [Du 2018]
- 8.5-11 (40°C, 60 min, enzyme retains almost 80% of its initial activity); Alkalimonas amylolytica [Wang 2006]
- 9 (1 h, 31% loss of activity); Apis mellifera [Babacan 2007]
- 9 (30 min, 25% loss of activity); Thermomonospora vulgaris [Kindle 1983]
- 9 (42% loss of activity after 15 h at 37°C); Bacillus sp. (in: Bacteria) [Burhan 2003]
- 9 (50°C, 1 h, about 60% loss of activity); Fusicoccum sp. [Champreda 2007]
- 9 (at 3 M NaCl, half-life: 280 d); Haloferax mediterranei [Perez-Pomares 2003]
- 9 (at pH values higher than 9.0 enzymatic activity drops sharply to 50% of maximal activity); Carthamus tinctorius [Ben Elarbi 2009]
- 9 (purified enzyme, 25°C, 24 h, 40% activity remaining); Aspergillus flavus [Karim 2018]
- 9 (purified enzyme, 40% activity remaining after 200 min); Bacillus amyloliquefaciens [Du 2018]
- 9 (purified enzyme, completely stable for 8 h, loss of 50% activity after 11 h, inactivation after 13 h); Tepidimonas fonticaldi [Allala 2019]
- 9 (purified enzyme, stable at); Streptomyces coelicolor A3 [Homaei 2016]
- 9 (purified recombinant His-tagged enzyme, 30% activity remaining); Paenibacillus sp. SSG-1 [Xu 2018]
- 9 (stable up to); Sutcliffiella cohnii [Homaei 2016]
- 9-11 (stable at); Chryseobacterium taeanense [Homaei 2016]

Thermal stability:
- AmyA forms unique reversiblepoly-dispersed oligomers that show high thermal stability; Halothermothrix orenii [Sivakumar 2006]
- Bacillus licheniformis is routinely used as a model thermostable amylase, since starch as the substrate is only soluble at tempertures closed to 100°C; Bacillus licheniformis [Ghalanbor 2008]
- Ca2+ and Na+ stabilize at higher reaction temperatures; Bacillus licheniformis [Bajpai 1989]
- Ca2+ protects against inactivation at 60°C; Thermomyces lanuginosus [Jensen 1992]
- addition of hydrophobic interactions and saltbridges can increase the thermostability of variants Y187E and K205L; uncultured bacterium [Yang 2016]
- analysis of thermostability of irreversibly unfolding alpha-amylases, unfolding kinetics, Ca2+ increases the thermostability of the enzyme; Bacillus subtilis, Sus scrofa, Bacillus licheniformis, Bacillus amyloliquefaciens, Aspergillus oryzae [Duy 2005]
- at 65°C the enzyme is nearly 8times more stable in presence of Ca2+; Thermomyces lanuginosus [Mishra 1996]
- bovine serum albumin protects from thermal denaturation at 60°C, no protection at 80°C; Thermomonospora vulgaris [Allam 1975]
- determination of thermal denaturation kinetics of the recombinant His-tagged chimeric acidic alpha-amylase Ba-Gt-amy, overview; Geobacillus thermoleovorans, Bacillus acidicola [Parashar 2016]
- enzyme immobilization on Celite increases the thermal stability; Penicillium griseofulvum [Ertan 2006]
- high thermostability is not substrate dependent; Thermoactinomyces sp. [Obi 1984]
- highly thermostable recombinant enzyme; Pyrococcus furiosus [Yang 2004]
- in the presence of substrate, thermostability of the alpha-amylase is increased; Geobacillus sp. K1C [Sudan 2018]
- isoenzyme Amy1A shows the highest thermostability, mutant enzyme N240Q of isoenzyme Amy1A shows almost identical thermostability to those of Amy3D and Amy1A/3D; Oryza sativa [Terashima 1996b]
- partial protection from heat inactivation by Ca2+, EGTA increases heat inactivation; Pisum sativum [Beers 1990]
- profile, overview; Bacillus mojavensis [Hmidet 2010]
- reversible unfolding even at high temperature; Rossellomorea aquimaris [Homaei 2016]
- stabilizes at 85°C, fails to protect against inactivation at 95°C; Thermoanaerobacter thermohydrosulfuricus [Melasniemi 1987]
- substrate is required for stability at high temperatures; Aspergillus niger [Kindle 1983]
- the enzyme is protected from thermal denaturation above 55°C by Ca2+ and by protein; Geobacillus stearothermophilus [Pfueller 1969]
- the process of heat denaturation is complex and includes at least three stages, indicating that the protein structure consists of three domains, heat denaturation is irreversible; Pyrococcus furiosus [Laderman 1993]
- the purfied enzyme is moderately thermostable; Streptomyces coelicolor A3 [Homaei 2016]
- the temperature stability of AmyB and DELTAAmyB, lacking the N-domain are strongly influenced by NaCl concentration, shown by an increasing melting temperature with increased NaCl concentrations up to 4-4.5 M; Halothermothrix orenii [Tan 2008]
- thermal unfolding kinetics and thermal stability, overview; Bacillus amyloliquefaciens, Bacillus licheniformis [Fitter 2004]
- thermostable enzyme; Pyrococcus woesei [Grzybowska 2004]
- with calcium ions, the values of Topt, T50, t1/2, Tm and DELTAH in enzyme AGXA are significantly higher than those of enzyme AGXA without calcium ions, showing calcium ions have stabilizing effects on alpha-amylase structure with the increased temperature. AGXA undergoes thermal denaturation via a two-state irreversible unfolding process. AGXA without calcium ions exhibits two transition states upon unfolding, including alpha-helical contents increasing, and the transition from alpha-helices to beta-sheet structures, which is obviously different in AGXA with Ca2+ ions, and up to 4 Ca2+ ions are located on the interdomain or intradomain regions according to the modeling structure; Anoxybacillus sp. GXS-BL [Liao 2019]
- 10-45 °C (purified recombinant His-tagged enzyme, over 50% activity remaining, completely stable at 20°C, over 80% activity remaining at 15-35°C); Bacillus sp. dsh19-1 [Dou 2018]
- 10-60 °C (Amy I and Amy II, pH 8.0, 30 min, 10°C: ca. 90% relative activity for both Amy I and Amy II, 60°C: ca. 10% and ca. 90% relative activity for Amy I and Amy II, respectively, maximal stability between 50 and 60°C); Eisenia fetida [Ueda 2008]
- 10-60 °C (recombinant enzyme, highly stable at); Arthrobacter agilis [Kim 2017]
- 100 °C (10 min, pH 9.0, purified enzyme, inactivation); Bacillus subtilis [Das 2004]

References:
[Melasniemi 1987] Melasniemi, H. Characterization of alpha-amylase and pullulanase activities of Clostridium thermohydrosulfuricum. Evidence for a novel thermostable amylase (1987), Biochem. J., 246, 193-197.
[Takasaki 1982] Takasaki, Y. Production of maltohexaose by alpha-amylase from Bacillus circulans G-6 (1982), Agric. Biol. Chem., 46, 1539-1547.
[Takagi 1971] Takagi, T.; Toda, H.; Isemura, T. Bacterial and mold amylases (1971), The Enzymes, 3rd Ed. (Boyer, P. D. , ed. ), 5, 235-271.
[Beers 1990] Beers, E.P.; Duke, S.H. Characterization of alpha-amylase from shoots and cotyledons of pea (Pisum sativum L.) seedlings (1990), Plant Physiol., 92, 1154-1163.
[Bajpai 1989] Bajpai, P.; Bajpai, P.K. High-temperature alkaline alpha-amylase from Bacillus licheniformis TCRDC-B13 (1989), Biotechnol. Bioeng., 33, 72-78.
[Hayashida 1988] Hayashida, S.; Teramoto, Y.; Inoue, T. Production and characterization of raw-potato-starch-digesting alpha-amylase from Bacillus subtilis 65 (1988), Appl. Environ. Microbiol., 54, 1516-1522.
[Tanaka 1987] Tanaka, T.; Ishimoto, E.; Shimomura, Y.; Taniguchi, M.; Oi, S. Purification and some properties of raw starch-binding amylase of Clostridium butyricum T-7 isolated from mesophilic methane sludge (1987), Agric. Biol. Chem., 51, 399-405.
[Sen 1986] Sen, S.; Chakrabarty, S.L. Amylase from Lactobacillus cellobiosus D-39 isolated from vegetable wastes: purification and characterization (1986), J. Appl. Bacteriol., 60, 419-423.
[Takasaki 1985] Takasaki, Y. An amylase producing maltotriose from Bacillus subtilis (1985), Agric. Biol. Chem., 49, 1091-1097.
[Obi 1984] Obi, S.K.C.; Odibo, F.J.C. Some properties of a highly thermostable alpha-amylase from a Thermoactibomyces sp. (1984), Can. J. Microbiol., 30, 780-785.
[Takasaki 1983] Takasaki, Y. An amylase producing maltotetraose and maltopentaose from Bacillus circulans (1983), Agric. Biol. Chem., 47, 2193-2199.
[Krishnan 1983] Krishnan, T.; Chandra, A.K. Purification and characterization of alpha-amylase from Bacillus licheniformis CUMC305 (1983), Appl. Environ. Microbiol., 46, 430-437.
[Kindle 1983] Kindle, K.L. Characterization and production of thermostable alpha-amylase (1983), Appl. Biochem. Biotechnol., 8, 153-170.
[Morgan 1981] Morgan, F.J.; Priest, F.G. Characterization of a thermostable alpha-amylase from Bacillus licheniformis NCIB 6343 (1981), J. Appl. Bacteriol., 50, 107-114.
[McWethy 1977] McWethy, S.J.; Hartman, P.A. Purification and some properties of an extracellular alpha-amylase from Bacteroides amylophilus (1977), J. Bacteriol., 129, 1537-1544.
[Allam 1975] Allam, A.M.; Hussein, A.M.; Ragab, A.M. Amylase of the thermophilic actinomycete Thermomonospora vulgaris (1975), Z. Allg. Mikrobiol., 15, 393-398.
[Laderman 1993] Laderman, K.A.; Davis, B.R.; Krutzsch, H.C.; Lewis, M.S.; Griko, Y.V.; Privalov, P.L.; Anfinsen, C.B. The purification and characterization of an extremely thermostable alpha-amylase from the hyperthermophilic archaebacterium Pyrococcus furiosus (1993), J. Biol. Chem., 268, 24394-24401.
[Igarashi 1998] Igarashi, K.; Hatada, Y.; Hagihara, H.; Saeki, K.; Takaiwa, M.; Uemura, T.; Ara, K.; Ozaki, K.; Kawai, S.; Kobayashi, T.; Ito, S. Enzymatic properties of a novel liquefying alpha-amylase from an alkaliphilic Bacillus isolate and entire nucleotide and amino acid sequences (1998), Appl. Environ. Microbiol., 64, 3282-3289.
[Pfueller 1969] Pfueller, S.L.; Elliott, W.H. The extracellular alpha-amylase of Bacillus stearothermophilus (1969), J. Biol. Chem., 244, 48-54.
[Ogasahara 1970] Ogasahara, K.; Imanishi, A.; Isemura, T. Studies on thermophilic alpha-amylase from Bacillus stearothermophilus. I. Some general and physico-chemical properties of thermophilic alpha-amylase (1970), J. Biochem., 67, 65-75.
[Welker 1967] Welker, N.E.; Campbell, L.L. Crystallization and properties of alpha-amylase from five strains of Bacillus amyloliquefaciens (1967), Biochemistry, 6, 3681-3689.
[Dey 1999] Dey, S.; Agarwal, S.O. Characterization of a thermostable alpha-amylase from a thermophilic Streptomyces megasporus strain SD12 (1999), Indian J. Biochem. Biophys., 36, 150-157.
[Jensen 1992] Jensen, B.; Olsen, J. Physicochemical properties of a purified alpha-amylase from the thermophilic fungus Thermomyces lanuginosus (1992), Enzyme Microb. Technol., 14, 112-116.
[Terashima 1996b] Terashima, M.; Katoh, S. Modification of alpha-amylase functions by protein engineering (1996), Ann. N. Y. Acad. Sci., 799, 65-69.
[Mishra 1996] Mishra, R.S.; Maheshwari, R. Amylases of the thermophilic fungus Thermomyces lanuginosus: their purification, properties, action on starch and response to heat (1996), J. Biosci., 21, 653-672.
[Sugita 1997] Sugita, H.; Kuruma, A.; Deguchi, Y. Purification and Some Properties of an ?-Amylase from an Anaerobic Bacterium Isolated from Coastal Sediment. (1997), Biosci. Biotechnol. Biochem., 61, 1757-1759.
[Hagihara 2001] Hagihara, H.; Igarashi, K.; Hayashi, Y.; Endo, K.; Ikawa-Kitayama, K.; Ozaki, K.; Kawai, S.; Ito, S. Novel alpha-amylase that is highly resistant to chelating reagents and chemical oxidants from the alkaliphilic Bacillus isolate KSM-K38 (2001), Appl. Environ. Microbiol., 67, 1744-1750.
[Mar 2003] Mar, S.S.; Mori, H.; Lee, J.H.; Fukuda, K.; Saburi, W.; Fukuhara, A.; Okuyama, M.; Chiba, S.; Kimura, A. Purification, characterization, and sequence analysis of two alpha-amylase isoforms from azuki bean, Vigna angularis, showing different affinity towards beta-cyclodextrin sepharose (2003), Biosci. Biotechnol. Biochem., 67, 1080-1093.
[Burhan 2003] Burhan, A.; Nisa, U.; Gokhan, C.; Omer, C.; Ashabil, A.; Osman, G. Enzymatic properties of a novel thermostable, thermophilic, alkaline and chelator-resistant amylase from an alkaliphilic Bacillus sp. isolate ANT-6 (2003), Proc. Biochem., 38, 1397-1403.
[Yang 2004] Yang, S.J.; Lee, H.S.; Park, C.S.; Kim, Y.R.; Moon, T.W.; Park, K.H. Enzymatic analysis of an amylolytic enzyme from the hyperthermophilic archaeon Pyrococcus furiosus reveals its novel catalytic properties as both an alpha-amylase and a cyclodextrin-hydrolyzing enzyme (2004), Appl. Environ. Microbiol., 70, 5988-5995.
[Fitter 2004] Fitter, J.; Haber-Pohlmeier, S. Structural stability and unfolding properties of thermostable bacterial alpha-amylases: a comparative study of homologous enzymes (2004), Biochemistry, 43, 9589-9599.
[Das 2004] Das, K.; Doley, R.; Mukherjee, A.K. Purification and biochemical characterization of a thermostable, alkaliphilic, extracellular alpha-amylase from Bacillus subtilis DM-03, a strain isolated from the traditional fermented food of India (2004), Biotechnol. Appl. Biochem., 40, 291-298.
[Najafi 2005a] Najafi, M.F.; Kembhavi, A. One step purification and characterization of an extracellular alpha-amylase from marine Vibrio sp. (2005), Enzyme Microb. Technol., 36, 535-539.
[Mitsuiki 2005] Mitsuiki, S.; Mukae, K.; Sakai, M.; Goto, M.; Hayashida, S.; Furukawa, K. Comparative characterization of raw starch hydrolyzing a-amylases from various Bacillus strains (2005), Enzyme Microb. Technol., 37, 410-416.
[Sivakumar 2006] Sivakumar, N.; Li, N.; Tang, J.W.; Patel, B.K.; Swaminathan, K. Crystal structure of AmyA lacks acidic surface and provide insights into protein stability at poly-extreme condition (2006), FEBS Lett., 580, 2646-2652.
[Kang 2004] Kang, H.K.; Lee, J.H.; Kim, D.; Day, D.F.; Robyt, J.F.; Park, K.H.; Moon, T.W. Cloning and expression of Lipomyces starkeyi alpha-amylase in Escherichia coli and determination of some of its properties (2004), FEMS Microbiol. Lett., 233, 53-64.
[Tsao 2004] Tsao, C.; Hsu, Y.; Chao, L.; Jiang, S. Purification and characterization of three amylases from viscera of hard clam Meretrix lusoria (2004), Fish. Sci., 70, 174-182.
[Duy 2005] Duy, C.; Fitter, J. Thermostability of irreversible unfolding alpha-amylases analyzed by unfolding kinetics (2005), J. Biol. Chem., 280, 37360-37365.
[Grzybowska 2004] Grzybowska, B.; Szweda, P.; Synowiecki, J. Cloning of the thermostable alpha-amylase gene from Pyrococcus woesei in Escherichia coli: isolation and some properties of the enzyme (2004), Mol. Biotechnol., 26, 101-110.
[Balkan 2005] Balkan, B.; Ertan, F. Production and properties of alpha-amylase from Penicillium chrysogenum and its application in starch hydrolysis (2005), Prep. Biochem. Biotechnol., 35, 169-178.
[Ertan 2006] Ertan, F.; Yagar, H.; Balkan, B. Some properties of free and immobilized alpha-amylase from Penicillium griseofulvum by solid state fermentation (2006), Prep. Biochem. Biotechnol., 36, 81-91.
[Demirkan 2005] Demirkan, E.S.; Mikami, B.; Adachi, M.; Higasa, T.; Utsumi, S. alpha-Amylase from B. amyloliquefaciens: purification, characterization, raw starch degradation and expression in E. coli (2005), Process Biochem., 40, 2629-2636.
[Najafi 2005b] Najafi, M.F.; Deobagkar, D.; Deobagkar, D. Purification and characterization of an extracellular alpha-amylase from Bacillus subtilis AX20 (2005), Protein Expr. Purif., 41, 349-354.
[Liu 2008a] Liu, Y.H.; Lu, F.P.; Li, Y.; Yin, X.B.; Wang, Y.; Gao, C. Characterisation of mutagenised acid-resistant alpha-amylase expressed in Bacillus subtilis WB600 (2008), Appl. Microbiol. Biotechnol., 78, 85-94.
[Liu 2007] Liu, X.D.; Xu, Y. A novel raw starch digesting alpha-amylase from a newly isolated Bacillus sp. YX-1: Purification and characterization (2007), Biores. Technol., 99, 4315-4320.
[Takeuchi 2006] Takeuchi, A.; Shimizu-Ibuka, A.; Nishiyama, Y.; Mura, K.; Okada, S.; Tokue, C.; Arai, S. Purification and characterization of an alpha-amylase of Pichia burtonii isolated from the traditional starter "murcha" in Nepal (2006), Biosci. Biotechnol. Biochem., 70, 3019-3024.
[Champreda 2007] Champreda, V.; Kanokratana, P.; Sriprang, R.; Tanapongpipat, S.; Eurwilaichitr, L. Purification, biochemical characterization, and gene cloning of a new extracellular thermotolerant and glucose tolerant maltooligosaccharide-forming alpha-amylase from an endophytic ascomycete Fusicoccum sp. BCC4124 (2007), Biosci. Biotechnol. Biochem., 71, 2010-2020.
[Murakami 2007] Murakami, S.; Nishimoto, H.; Toyama, Y.; Shimamoto, E.; Takenaka, S.; Kaulpiboon, J.; Prousoontorn, M.; Limpaseni, T.; Pongsawasdi, P.; Aoki, K. Purification and characterization of two alkaline, thermotolerant alpha-amylases from Bacillus halodurans 38C-2-1 and expression of the cloned gene in Escherichia coli (2007), Biosci. Biotechnol. Biochem., 71, 2393-2401.
[Wang 2006] Wang, N.; Zhang, Y.; Wang, Q.; Liu, J.; Wang, H.; Xue, Y.; Ma, Y. Gene cloning and characterization of a novel alpha-amylase from alkaliphilic Alkalimonas amylolytica (2006), Biotechnol. J., 1, 1258-1265.
[Lee 2006b] Lee, S.; Oneda, H.; Minoda, M.; Tanaka, A.; Inouye, K. Comparison of starch hydrolysis activity and thermal stability of two Bacillus licheniformis alpha-amylases and insights into engineering alpha-amylase variants active under acidic conditions (2006), J. Biochem., 139, 997-1005.
[Babacan 2007] Babacan, S.; Rand, A.G. Characterization of honey amylase (2007), J. Food Sci., 72, C050-C055.
[Zhang 2008] Zhang, J.W.; Zeng, R.Y. Purification and characterization of a cold-adapted alpha-amylase produced by Nocardiopsis sp. 7326 isolated from Prydz Bay, Antarctic (2008), Mar. Biotechnol., 10, 75-82.
[Wang 2008] Wang, S.; Lu, Z.; Lu, M.; Qin, S.; Liu, H.; Deng, X.; Lin, Q.; Chen, J. Identification of archaeon-producing hyperthermophilic alpha-amylase and characterization of the alpha-amylase (2008), Appl. Microbiol. Biotechnol., 80, 605-614.
[Liu 2008b] Liu, Y.H.; Lu, F.P.; Li, Y.; Wang, J.L.; Gao, C. Acid stabilization of Bacillus licheniformis alpha amylase through introduction of mutations (2008), Appl. Microbiol. Biotechnol., 80, 795-803.
[Sai Kumar 2009] Sai Kumar, R.S.; Singh, S.A.; Rao, A.G. Conformational stability of alpha-amylase from malted sorghum (Sorghum bicolor): reversible unfolding by denaturants (2009), Biochimie, 91, 548-557.
[Ueda 2008] Ueda, M.; Asano, T.; Nakazawa, M.; Miyatake, K.; Inouye, K. Purification and characterization of novel raw-starch-digesting and cold-adapted alpha-amylases from Eisenia foetida (2008), Comp. Biochem. Physiol. B, 150, 125-130.
[Tan 2008] Tan, T.C.; Mijts, B.N.; Swaminathan, K.; Patel, B.K.; Divne, C. Crystal structure of the polyextremophilic alpha-amylase AmyB from Halothermothrix orenii: details of a productive enzyme-substrate complex and an N-domain with a role in binding raw starch (2008), J. Mol. Biol., 378, 852-870.
[Ghalanbor 2008] Ghalanbor, Z.; Ghaemi, N.; Marashi, S.A.; Amanlou, M.; Habibi-Rezaei, M.; Khajeh, K.; Ranjbar, B. Binding of Tris to Bacillus licheniformis alpha-amylase can affect its starch hydrolysis activity (2008), Protein Pept. Lett., 15, 212-214.
[Hmidet 2010] Hmidet, N.; Maalej, H.; Haddar, A.; Nasri, M. A Novel alpha-amylase from Bacillus mojavensis A21: Purification and biochemical characterization (2010), Appl. Biochem. Biotechnol., 162, 1018-1030.
[Dheeran 2010] Dheeran, P.; Kumar, S.; Jaiswal, Y.K.; Adhikari, D.K. Characterization of hyperthermostable alpha-amylase from Geobacillus sp. IIPTN (2010), Appl. Microbiol. Biotechnol., 86, 1857-1866.
[Ben Elarbi 2009] Ben Elarbi, M.; Khemiri, H.; Jridi, T.; Ben Hamida, J. Purification and characterization of alpha-amylase from safflower (Carthamus tinctorius L.) germinating seeds (2009), C. R. Biol., 332, 426-432.
[Liu 2010b] Liu, Y.; Shen, W.; Shi, G.Y.; Wang, Z.X. Role of the calcium-binding residues Asp231, Asp233, and Asp438 in alpha-amylase of Bacillus amyloliquefaciens as revealed by mutational analysis (2010), Curr. Microbiol., 60, 162-166.
[Kubrak 2010] Kubrak, O.I.; Storey, J.M.; Storey, K.B.; Lushchak, V.I. Production and properties of alpha-amylase from Bacillus sp. BKL20 (2010), Can. J. Microbiol., 56, 279-288.
[Yang 2010a] Yang, C.; Huang, Y.; Chen, C.; Wen, C. Expression of Thermobifida fusca thermostable raw starch digesting alpha-amylase in Pichia pastoris and its application in raw sago starch hydrolysis (2010), J. Ind. Microbiol. Biotechnol., 37, 401-406.
[Onodera 2013] Onodera, M.; Yatsunami, R.; Tsukimura, W.; Fukui, T.; Nakasone, K.; Takashina, T.; Nakamura, S. Gene analysis, expression, and characterization of an intracellular alpha-amylase from the extremely halophilic archaeon Haloarcula japonica (2013), Biosci. Biotechnol. Biochem., 77, 281-288.
[Moshfegh 2013] Moshfegh, M.; Shahverdi, A.R.; Zarrini, G.; Faramarzi, M.A. Biochemical characterization of an extracellular polyextremophilic alpha-amylase from the halophilic archaeon Halorubrum xinjiangense (2013), Extremophiles, 17, 677-687.
[Perez-Pomares 2003] Perez-Pomares, F.; Bautista, V.; Ferrer, J.; Pire, C.; Marhuenda-Egea, F.C.; Bonete, M.J. alpha-Amylase activity from the halophilic archaeon Haloferax mediterranei (2003), Extremophiles, 7, 299-306.
[Fukushima 2005] Fukushima, T.; Mizuki, T.; Echigo, A.; Inoue, A.; Usami, R. Organic solvent tolerance of halophilic alpha-amylase from a Haloarchaeon, Haloarcula sp. strain S-1 (2005), Extremophiles, 9, 85-89.
[Vester 2015] Vester, J.; Glaring, M.; Stougaard, P. An exceptionally cold-adapted alpha-amylase from a metagenomic library of a cold and alkaline environment (2015), Appl. Microbiol. Biotechnol., 99, 717-727.
[Nithya 2017] Nithya, K.; Muthukumar, C.; Kadaikunnan, S.; Alharbi, N.S.; Khaled, J.M.; Dhanasekaran, D. Purification, characterization, and statistical optimization of a thermostable alpha-amylase from desert actinobacterium Streptomyces fragilis DA7-7 (2017), 3 Biotech, 7, 350 .
[Karim 2018] Karim, K.M.R.; Husaini, A.; Sing, N.N.; Sinang, F.M.; Roslan, H.A.; Hussain, H. Purification of an alpha amylase from Aspergillus flavus NSH9 and molecular characterization of its nucleotide gene sequence (2018), 3 Biotech, 8, 204 .
[Kim 2017] Kim, S.M.; Park, H.; Choi, J.I. Cloning and characterization of cold-adapted alpha-amylase from antarctic Arthrobacter agilis (2017), Appl. Biochem. Biotechnol., 181, 1048-1059 .
[Zhou 2018] Zhou, J.; Li, Z.; Zhang, H.; Wu, J.; Ye, X.; Dong, W.; Jiang, M.; Huang, Y.; Cui, Z. Novel maltogenic amylase CoMA from Corallococcus sp. strain EGB catalyzes the conversion of maltooligosaccharides and soluble starch to maltose (2018), Appl. Environ. Microbiol., 84, e00152-18 .
[Bhanja Dey 2015] Bhanja Dey, T.; Banerjee, R. Purification, biochemical characterization and application of alpha-amylase produced by Aspergillus oryzae IFO-30103 (2015), Biocatal. Agricult. Biotechnol., 4, 83-90 .
[Awasthi 2018] Awasthi, M.K.; Wong, J.W.C.; Kumar, S.; Awasthi, S.K.; Wang, Q.; Wang, M.; Ren, X.; Zhao, J.; Chen, H.; Zhang, Z. Biodegradation of food waste using microbial cultures producing thermostable alpha-amylase and cellulase under different pH and temperature (2018), Biores. Technol., 248, 160-170 .
[Dou 2018] Dou, S.; Chi, N.; Zhou, X.; Zhang, Q.; Pang, F.; Xiu, Z. Molecular cloning, expression, and biochemical characterization of a novel cold-active alpha-amylase from Bacillus sp. dsh19-1 (2018), Extremophiles, 22, 739-749 .
[Du 2018] Du, R.; Song, Q.; Zhang, Q.; Zhao, F.; Kim, R.C.; Zhou, Z.; Han, Y. Purification and characterization of novel thermostable and Ca-independent alpha-amylase produced by Bacillus amyloliquefaciens BH072 (2018), Int. J. Biol. Macromol., 115, 1151-1156 .
[Sudan 2018] Sudan, S.K.; Kumar, N.; Kaur, I.; Sahni, G. Production, purification and characterization of raw starch hydrolyzing thermostable acidic alpha-amylase from hot springs, India (2018), Int. J. Biol. Macromol., 117, 831-839 .
[Wang 2019] Wang, Y.C.; Zhao, N.; Ma, J.W.; Liu, J.; Yan, Q.J.; Jiang, Z.Q. High-level expression of a novel alpha-amylase from Thermomyces dupontii in Pichia pastoris and its application in maltose syrup production (2019), Int. J. Biol. Macromol., 127, 683-692 .
[Allala 2019] Allala, F.; Bouacem, K.; Boucherba, N.; Azzouz, Z.; Mechri, S.; Sahnoun, M.; Benallaoua, S.; Hacene, H.; Jaouadi, B.; Bouanane-Darenfed, A. Purification, biochemical, and molecular characterization of a novel extracellular thermostable and alkaline alpha-amylase from Tepidimonas fonticaldi strain HB23 (2019), Int. J. Biol. Macromol., 132, 558-574 .
[Homaei 2016] Homaei, A.; Ghanbarzadeh, M.; Monsef, F. Biochemical features and kinetic properties of alpha-amylases from marine organisms (2016), Int. J. Biol. Macromol., 83, 306-314 .
[Shukla 2016] Shukla, R.J.; Singh, S.P. Structural and catalytic properties of immobilized alpha-amylase from Laceyella sacchari TSI-2 (2016), Int. J. Biol. Macromol., 85, 208-216 .
[Santorelli 2016] Santorelli, M.; Maurelli, L.; Pocsfalvi, G.; Fiume, I.; Squillaci, G.; La Cara, F.; Del Monaco, G.; Morana, A. Isolation and characterisation of a novel alpha-amylase from the extreme haloarchaeon Haloterrigena turkmenica (2016), Int. J. Biol. Macromol., 92, 174-184 .
[Roy 2015] Roy, J.K.; Manhar, A.K.; Nath, D.; Mandal, M.; Mukherjee, A.K. Cloning and extracellular expression of a raw starch digesting alpha-amylase (Blamy-I) and its application in bioethanol production from a non-conventional source of starch (2015), J. Basic Microbiol., 55, 1287-1298 .
[Parashar 2016] Parashar, D.; Satyanarayana, T. A chimeric alpha-amylase engineered from Bacillus acidicola and Geobacillus thermoleovorans with improved thermostability and catalytic efficiency (2016), J. Ind. Microbiol. Biotechnol., 43, 473-484 .
[Yang 2016] Yang, J.; Li, L.; Xiao, Y.; Li, J.; Long, L.; Wang, F.; Zhang, S. Identification and thermoadaptation engineering of thermostability conferring residue of deep sea bacterial alpha-amylase AMY121 (2016), J. Mol. Catal. B, 126, 56-63 .
[Arabaci 2018] Arabaci, N.; Arikan, B. Isolation and characterization of a cold-active, alkaline, detergent stable alpha-amylase from a novel bacterium Bacillus subtilis N8 (2018), Prep. Biochem. Biotechnol., 48, 419-426 .
[Shukla 2015] Shukla, R.; Singh, S. Characteristics and thermodynamics of alpha-amylase from thermophilic actinobacterium, Laceyella sacchari TSI-2 (2015), Process Biochem., 50, 2128-2136 .
[Xu 2018] Xu, Q.; Cao, Y.; Li, X.; Liu, L.; Qin, S.; Wang, Y.; Cao, Y.; Xu, H.; Qiao, D. Purification and characterization of a novel intracellular alpha-amylase with a wide variety of substrates hydrolysis and transglycosylation activity from Paenibacillus sp. SSG-1 (2018), Protein Expr. Purif., 144, 62-70 .
[Liao 2019] Liao, S.M.; Liang, G.; Zhu, J.; Lu, B.; Peng, L.X.; Wang, Q.Y.; Wei, Y.T.; Zhou, G.P.; Huang, R.B. Influence of calcium ions on the thermal characteristics of alpha-amylase from thermophilic Anoxybacillus sp. GXS-BL (2019), Protein Pept. Lett., 26, 148-157 .